Carbapenem biosynthesis in Corynebacterium striatum
Subsystem of iCstr1054FB23 (BioModels MODEL2304270001), a genome-scale metabolic model of Corynebacterium striatum. It holds 5 reactions and 4 genes.

1. Acyl Carrier Protein Synthase, EC 3.6.1.-
   CoA + H2O -> 2 H+ + Pantetheine 4'-phosphate + Adenosine 3',5'-bisphosphate  (default)
   Genes: I6I11_10365

2. Glutamate 5-kinase, EC 2.7.2.11
   ATP + L-Glutamate -> ADP + L-Glutamate 5-phosphate  (default)
   Genes: I6I11_05745

3. Glutamate-5-semialdehyde dehydrogenase, EC 1.2.1.41
   L-Glutamate 5-phosphate + H+ + NADPH -> L-Glutamate 5-semialdehyde + NADP+ + Phosphate  (default)
   Genes: I6I11_05705

4. L-glutamate 5-semialdehyde dehydratase (spontaneous)
   L-Glutamate 5-semialdehyde -> 1-Pyrroline-5-carboxylate + H2O + H+  (default)
   Genes: none (spontaneous)

5. Proline dehydrogenase, EC 1.5.-.-, 1.5.99.8
   FAD + L-Proline -> 1-Pyrroline-5-carboxylate + FADH2 + 3 H+  (default)
   Genes: I6I11_07395